Reaction: a caspase-3 substrate + H2O = L-asparto group + N-terminal L-alpha-amino-acid residue
Not balanced or not checked.
Compounds:
- a caspase-3 substrate (MNXM1089706; metacycM:Caspase-3-Substrates), C6H6N2O4*3, charge -1, SMILES [*]N[C@@H](CC(=O)[O-])C(=O)N[C@@H]([*])C([*])=O
- H2O (WATER; mnx:WATER), H2O, charge 0, SMILES [H]O[H]
- L-asparto group (MNXM59320; chebi:32465), C4H6NO4*, charge 0, SMILES [*]N[C@@H](CC(=O)O)C(=O)O
- N-terminal L-alpha-amino-acid residue (MNXM729029; chebi:78597), C2H4NO*2, charge 1, SMILES [*]C(=O)[C@H]([*])[NH3+]

The same reaction in each source database:
- MetaCyc: a caspase-3 substrate + H2O => a peptide with a C-terminal L-aspartate + a peptide

Names: caspase-3
EC numbers: 3.4.22.56 (caspase-3)
Source identifiers: MetaCyc 3.4.22.56-RXN
MetaNetX MNXR151133
